Increase, Gonadotropins concentration in plasma leads to Increased, estradiol (E2) production in ovaries
Key event relationship 3716, AOP-Wiki
Upstream event: Increase, Gonadotropins concentration in plasma
Downstream event: Increased, estradiol (E2) production in ovaries

Taxa (evidence): mammals (moderate)
Life stages: Adult, reproductively mature (moderate), Juvenile (moderate)
Sex: Female (high)

Part of:
- Activation, estrogen receptor alpha leads to persistent vaginal cornification via increased kisspeptin release (AOP 623)
- Activation, estrogen receptor alpha leads to increased uterine weight via earlier proliferation of cells of the uterine lining (AOP 637)
- Activation, estrogen receptor alpha leads to precocious puberty via increased kisspeptin release (AOP 639)
- Activation, estrogen receptor alpha leads to decreased fertility via prolonged estrus cycle (AOP 640)

Description:
Gonadotropins are hormones in mammals that cue development of reproductive organs to maturity (Casarini and Simoni 2021; Howard 2021) and the different phases of the estrus cycle (Uenoyama et al. 2021). Gonadotropins are composed of two subunits: a 90-100 amino acid alpha subunit that is identical for all gonadotropins for a species, and a 105-150 amino acid beta subunit that are unique to each gonadotropin but exhibit large similarities in order to interact with alpha subunits (Cahoreau et al 2015). Follicle-stimulating hormone (FSH) and Luteinizing hormone (LH) are gonadotropins of particular interest because of roles in the hypothalamus- pituitary-gonadal (HPG) axis, and are released from the anterior pituitary gland (Howard 2021), resulting in increased production of estradiol in the ovaries.
Production of estradiol (E2) by the ovaries has been well-established by the two-cell, two gonadotropin model of steroid biosynthesis (for review see Drummond 2006; Kimura et al. 2007; Palermo 2007; Beevors et al. 2024). Luteinizing hormone stimulates steroid production in theca cells, with follicle-stimulating hormone stimulates steroid production in granulosa cells.
Table 1: List of steroid synthesis enzymes with identifier of enzyme (Uniprot, 2025).
Enzyme | Identifier
Steroidogenic acute regulatory protein, mitochondrial (STAR) |
Cholesterol side-chain cleavage enzyme, mitochondrial (CYP11A) | EC:1.14.15.6
3 beta-hydroxysteroid dehydrogenase (3B-HSD) | EC:1.1.1.145
Steroid 17-alpha-hydroxylase (CYP17A1) | EC:1.14.14.19
17-beta-hydroxysteroid dehydrogenase (17B-HSD) | EC:1.1.1.105
Aromatase (CYP19A1) | EC:1.14.14.14
3-oxo-5-alpha-steroid 4-dehydrogenase 2 (SRD5A2) | EC:1.3.1.22

Evidence collection:
This Key Event Relationship was part of an Environmental Protection Agency effort to develop AOPs that establish scientifically supported causal linkages between alternative endpoints measured using new approach methodologies (NAMs) and guideline apical endpoints measured in Tier 1 and Tier 2 test guidelines (U.S. EPA, 2025) employed by the Endocrine Disruptor Screening Program (EDSP). A series of key events that represent significant, measurable, milestones connecting molecular initiation to apical endpoints indicative of adversity were identified based on scientific review articles and empirical studies. Additionally, scientific evidence supporting the causal relationships between each pair of key events was assembled and evaluated. The present effort focused primarily on empirical studies with laboratory rodents and other mammals.
Empirical studies are focused on increased fast Luteinizing hormone/ Follicle-stimulating hormone (LH/FSH) pulsatile release and resulting increased estradiol production in ovaries, in support of development of AOP 623.
Authors of KER 3716 did a further evaluation of published peer-reviewed literature to provide additional evidence in support of the key event relationship. The literature used to support this KER began with the test guidelines and followed to primary, secondary, and/or tertiary works concerning the relevant underlying biology. In addition, search engines were used to target journal articles with terms ‘Luteinizing hormone,’ ‘Follicle-stimulating hormone,’ and ‘Estradiol’ to locate representative empirical studies that support the key event relationship.
Following initial human effort in AOP development, artificial Intelligence (AI)-assisted literature search and synthesis, using EPA-AI GPT5, was used to identify additional literature, and draft Uncertainties and Inconsistencies content of this KER page. Additionally, EPA-AI GPT5 was also used to check for additional text improvement in other sections. All content generated through this process were reviewed and verified by the KER author against literature sources, prior to inclusion.

Biological plausibility:
Increased Luteinizing hormone/ Follicle-stimulating hormone (LH/FSH) levels and resulting increased estradiol production in ovaries have been studied in laboratory mammals by addition of hormones (Sashida and Johnson 1976; Spears et al. 1998; Murray et al. 2008). In vitro studies isolating ovarian follicles have been useful in isolating the essentiality of gonadotropins by selective addition (Spears et al. 1998; Murray et al. 2008). Luteinizing hormone binds to receptors on the surface of theca cells, while follicle-stimulating hormone binds to receptors on granulosa cells, cueing cyclic adenosine monophosphate (cAMP) signalling cascades in each cell that results in increased production of enzymes needed for conversion of cholesterol precursor to steroid compounds. Theca cells and granulosa cells are responsible for different enzyme-catalyzed reaction steps resulting in the generation of estradiol.

Empirical evidence:
Species | Duration | Dose | Increased LH/FSH? | Increased E2 production ovaries? | Summary | Citation
Rats (Rattus norvegicus) | 24 hours | 10 ug/L FSH and 1 ug/L LH at 2 hour intervals. | yes | yes | Injection of female rats with FSH and LH led to increased estradiol production in ovaries indirectly indicated by increased plasma estradiol. | Sashida and Johnson (1976)
Mice (Mus musculus) | 5 days | In vitro ovaries 5 IU FSH | yes | yes | Female mice ovary follicles exposed to FSH led to statistically significant increased estradiol. | Spears et al. (1998)
Mice (Mus musculus) | 6 days | In vitro ovaries 5 IU FSH + 0.01, 0.05 IU LH | yes | yes | Female mice ovary follicles need to be exposed to both FSH and LH in order to lead to statistically significant increased estradiol. | Murray et al. (2008)

Uncertainties and inconsistencies:
- Different response to Follicle-stimulating hormone (FSH) and Luteinizing hormone (LH).
- Increased Luteinizing hormone (LH) binds to theca cells in ovaries, while Follicle-stimulating hormone (FSH) binds to granulosa cells in ovaries; although both gonadotropins stimulate enzyme production, different enzyme-catalyzed reactions involving different intermediates for estradiol production occur in theca cells versus granulosa cells (Kimura et al. 2007; Casaroni and Simoni 2021; Beevors et al. 2024). Investigations should recognize the different activities in theca cells and granulosa cells, when monitoring levels of LH, FSH, and estradiol.

Taxonomic applicability:
Life Stage: Applies to adult, reproductively mature and juveniles.
Sex: Applies to females as specific to ovaries.
Taxonomic: Primarily studied in humans and laboratory rodents. Plausible for most mammals due to conserved hormone pathways regulating hypothalamus-pituitary-gonadal axis processes. Gonadotropins and estradiol production in ovaries widespread among vertebrates, including fish, amphibians, reptiles, birds, and mammals (Bondesson et al. 2015; Li et al. 2019; Hollander-Cohen et al. 2021; Hanlon et al. 2022; Cruz-Cano et al. 2023).

References:
Beevors LI, Sundar S, Foster PA. 2024. Steroid metabolism and hormonal dynamics in normal and malignant ovaries. Essays in Biochemistry 68(4): 491-507.
Bondesson M, Hao R, Lin CY, Williams C, Gustafsson JA. 2015. Estrogen receptor signaling during vertebrate development. Biochimica et Biophysica Acta 1849(2): 142-151.
Cahoreau C, Klett D, Combarnous Y. 2015. Structure-function relationships of glycoprotein hormones and their subunits' ancestors. Frontiers in Endocrinology 6: 26.
Casarini, L. and Simoni M. 2021. Recent advances in understanding gonadotropin signaling. Faculty Reviews 10: 41.
Cruz-Cano NB, Sanchez-Rivera UA, Alvarez-Rodriguez C, Cardenas-Leon M, Martinez-Torres M. 2023. Sex steroid receptors in the ovarian follicles of the lizard Sceloporus torquatus. Zygote. 31(4): 386-392.
Drummond AE. 2006. The role of steroids in follicular growth. Reproductive Biology and Endocrinology 4:16.
Hanlon C, Ziezold CJ, Bedecarrats GY. 2022. The Diverse Roles of 17β-Estradiol in Non-Gonadal Tissues and Its Consequential Impact on Reproduction in Laying and Broiler Breeder Hens. Frontiers in Physiology 13: 942790.
Hollander-Cohen L, Golan M, Levavi-Sivan B. 2021. Differential Regulation of Gonadotropins as Revealed by Transcriptomes of Distinct LH and FSH Cells of Fish Pituitary. International Journal of Molecular Sciences 22(12): 6478.
Howard, S.R. 2021. Interpretation of reproductive hormones before, during and after the pubertal transition—identifying health and disordered puberty. Clinical Endocrinolology 95: 702-715.
Kimura S, Matsumoto T, Matsuyama R, Shiina H, Sato T, Takeyama K, Kato S. 2007. Androgen receptor function in folliculogenesis and its clinical implication in premature ovarian failure. Trends in Endocrinology and Metabolism 18(5): 183-189.
Li M, Sun L, Wang D. 2019. Roles of estrogens in fish sexual plasticity and sex differentiation. General and Comparative Endocrinology 277: 9-16.
Murray AA, Swales AK, Smith RE, Molinek MD, Hillier SG, Spears N. 2008. Follicular growth and oocyte competence in the in vitro cultured mouse follicle: effects of gonadotrophins and steroids. MHR-Basic Science of Reproductive Medicine 14(2): 75-83.
Palermo R. 2007. Differential actions of FSH and LH during folliculogenesis. Reproductive BioMedicine Online 15(3): 326-337.
Sashida T, Johnson DC. 1976. Stimulation of the estrogen synthesizing system of the immature rat ovary by exogenous and endogenous gonadotropins. Steroids 27(4): 469-79.
Spears N, Murray AA, Allison V, Boland NI, Gosden RG. 1998. Role of gonadotrophins and ovarian steroids in the development of mouse follicles in vitro. Journal of Reproduction and Fertility 113(1): 19-26.
Uenoyama, Y., Inoue, N., Nakamura, S., and Tsukamura, H. Kisspeptin Neurons and Estrogen–Estrogen Receptor α Signaling: Unraveling the Mystery of Steroid Feedback System Regulating Mammalian Reproduction. 2021. International Journal of Molecular Sciences 22(17): 9229.
U.S. Environmental Protection Agency. 2025. EDSP Test Guidelines and Guidance Document. https://www.epa.gov/test-guidelines-pesticides-and-toxic-substances/edsp-test-guidelines-and-guidance-document (retrieved 25 July 2025).
The UniProt Consortium. UniProt: the Universal Protein Knowledgebase in 2025. https://www.uniprot.org/ (retrieved 2 November 2025).
Italics indicate edits from John Frisch February 2026. A full list of updates can be found in the Change Log on the View History page.